# metabolism love (PW124251)

Organism: Homo sapiens
Category: Metabolic

## Summary
definicion del amor de como se ambienta en 3 dias

## Proteins
1-phosphatidylinositol 4,5-bisphosphate phosphodiesterase gamma-1 (PLCG1, P19174); Erythropoietin (EPO, P01588); Erythropoietin receptor (EPOR, P19235); Activated CDC42 kinase 1 (TNK2, Q07912); Receptor-type tyrosine-protein phosphatase F (PTPRF, P10586)

## Genes in the diagram
NT5E

## Compounds and other labels in the diagram
 a cis-vaccenoyl-[acp];  D-phenylalanine